EC 1.1.1.47, glucose 1-dehydrogenase (SABIO-RK enzyme)
Other names: beta-D-glucose:NAD(P)+ 1-oxidoreductase; D-glucose dehydrogenase (NAD(P)+); hexose phosphate dehydrogenase
Class: Oxidoreductases > Acting on the CH-OH group of donors > With NAD(+) or NADP(+) as acceptor

Reactions measured:
- NAD+ + D-Glucose <-> NADH + H+ + D-Glucono-1,5-lactone
- NADP+ + D-Glucose 6-phosphate <-> H+ + NADPH + 6-Phospho-D-glucono-1,5-lactone
- NADP+ + D-Galactose <-> H+ + NADPH + D-Galactono-1,5-lactone
- NAD+ + D-Xylose <-> NADH + H+ + D-Xylonolactone
- NADP+ + D-Xylose <-> H+ + NADPH + D-Xylonolactone
- NAD+ + beta-D-Glucose <-> NADH + H+ + D-Glucono-1,5-lactone
- NADP+ + beta-D-Glucose <-> H+ + NADPH + D-Glucono-1,5-lactone
- NADP+ + Glucose 6-phosphate <-> H+ + NADPH + 6-Phospho-D-glucono-1,5-lactone
- NAD+ + D-Galactose <-> NADH + H+ + D-Galactonate
- NADP+ + D-Galactose <-> H+ + NADPH + D-Galactonate
- NAD+ + D-Glucose <-> NADH + H+ + D-Gluconate
- NADP+ + D-Glucose <-> H+ + NADPH + D-Gluconate
- NADP+ + D-Glucose <-> H+ + NADPH + D-Glucono-1,5-lactone
- NADP+ + D-Galactose 6-phosphate <-> H+ + NADPH + 6-Phospho-D-galactono-1,5-lactone
- NADP+ + 2-Deoxy-D-glucose 6-phosphate <-> H+ + NADPH + 2-Deoxy-6-phospho-D-glucono-1,5-lactone
- NAD+ + Glucose 6-phosphate <-> NADH + H+ + 6-Phospho-D-glucono-1,5-lactone
- NAD+ + D-Glucose 6-phosphate <-> NADH + H+ + 6-Phospho-D-glucono-1,5-lactone
- NAD+ + D-Galactose <-> NADH + H+ + D-Galactono-1,5-lactone
- NAD+ + 2-Deoxy-D-glucose <-> NADH + H+ + 2-Deoxy-D-glucono-1,5-lactone
- NAD+ + 6-Deoxy-D-glucose <-> NADH + H+ + 6-Deoxy-D-glucono-1,5-lactone